Pathway: lipopolysaccharide biosynthesis
Organism: Francisella tularensis subsp. mediasiatica (strain FSC147)

Class: Bacterial outer membrane biogenesis

Member: 2-dehydro-3-deoxyphosphooctonate aldolase, gene kdsA (FTM_1383), UniProt B2SDK5, EC 2.5.1.55
  D-arabinose 5-phosphate + phosphoenolpyruvate + H2O = 3-deoxy-alpha-D-manno-2-octulosonate-8-phosphate + phosphate [RHEA:14053]
  Location: Cytoplasm
  Evidence for the pathway: by sequence model
Member: 3-deoxy-manno-octulosonate cytidylyltransferase, gene kdsB (FTM_0734), UniProt B2SG51, EC 2.7.7.38
  3-deoxy-alpha-D-manno-oct-2-ulosonate + CTP = CMP-3-deoxy-beta-D-manno-octulosonate + diphosphate [RHEA:23448]
  Location: Cytoplasm
  Function: Activates KDO (a required 8-carbon sugar) for incorporation into bacterial lipopolysaccharide in Gram-negative bacteria.
  Evidence for the pathway: by sequence model
